Pathway: pentose phosphate pathway
Organism: Herminiimonas arsenicoxydans

Class: Carbohydrate degradation

Sub-pathway: D-ribose 5-phosphate from D-ribulose 5-phosphate (non-oxidative stage)
Step 1 of 1: Ribose-5-phosphate isomerase A, gene rpiA (HEAR1091), UniProt A4G433, EC 5.3.1.6
  aldehydo-D-ribose 5-phosphate = D-ribulose 5-phosphate [RHEA:14657]
  Function: Catalyzes the reversible conversion of ribose-5-phosphate to ribulose 5-phosphate.
  Evidence for the pathway: by sequence model
